# Psoriatic skin
Organism: Homo sapiens
Source: UniProt tissue, tissue

Members (4):
- ASPRV1, FABP5, IL20RA, IL20RB